Organism: Helicobacter pylori (strain DSM 105292 / G27)

Sub-pathway: glycine from L-serine
Step 1 of 1: Serine hydroxymethyltransferase, gene glyA (HPG27_169), UniProt B5Z9V7, EC 2.1.2.1
  (6R)-5,10-methylene-5,6,7,8-tetrahydrofolate + glycine + H2O = (6S)-5,6,7,8-tetrahydrofolate + L-serine [RHEA:15481]
  Cofactors: pyridoxal 5'-phosphate
  Location: Cytoplasm
  Function: Catalyzes the reversible interconversion of serine and glycine with tetrahydrofolate (THF) serving as the one-carbon carrier. This reaction serves as the major source of one-carbon groups required for the biosynthesis of purines, thymidylate, methionine, and other important biomolecules. Also exhibits THF-independent aldolase activity toward beta-hydroxyamino acids, producing glycine and aldehydes, via a retro-aldol mechanism.
  Evidence for the pathway: by sequence model

Pathway: glycine biosynthesis (amino-acid biosynthesis) in Helicobacter pylori (strain DSM 105292 / G27).
